EC 1.1.1.78: methylglyoxal reductase (NADH) (BRENDA)
Reaction: (R)-Lactaldehyde + NAD+ = 2-oxopropanal + NADH + H+
Class: Oxidoreductases > Acting on the CH-OH group of donors > With NAD+ or NADP+ as acceptor
Synonyms: D-lactaldehyde dehydrogenase, dehydrogenase, D-lactaldehyde, methylglyoxal reductase, MGR, MGR I, MGR II
KEGG pathways: Biosynthesis of secondary metabolites; Fatty acid degradation; Glycolysis / Gluconeogenesis; Microbial metabolism in diverse environments; Propanoate metabolism; Pyruvate metabolism
MetaCyc pathways: acetaldehyde biosynthesis I; acetylene degradation (anaerobic); cytidine-5'-diphosphate-glycerol biosynthesis; ethanol degradation I; ethanol degradation II; ethanolamine utilization; heterolactic fermentation; methylglyoxal degradation IV; methylglyoxal degradation V; methylglyoxal degradation VI; mixed acid fermentation; pyruvate fermentation to ethanol I; pyruvate fermentation to ethanol II; pyruvate fermentation to ethanol III; superpathway of fermentation (Chlamydomonas reinhardtii)
BRENDA pathways: chorismate metabolism; ethanol fermentation; lipid metabolism

Tran-Din, K.; Gottschalk, G. Formation of D(-)-1,2-propanediol and D(-)-lactate from glucose by Clostridium sphenoides under phosphate limitation (1985), Arch. Microbiol., 142, 87-92.
Organisms: Lacrimispora sphenoides
Natural substrates and products: methylglyoxal + NADH -> (R)-lactaldehyde + NAD+
Cofactors: NADPH

Ting, S.M.; Miller, O.N.; Sellinger, O.Z. The metabolism of lactaldehyde: VII. The oxidation of D-lactaldehyde in rat liver (1965), Biochim. Biophys. Acta, 97, 407-415.
Organisms: Rattus norvegicus
Natural substrates and products: methylglyoxal + NADH <=> (R)-lactaldehyde + NAD+
Substrates and products: DL-glyceraldehyde + NAD+ -> ?; methylglyoxal + NADPH -> lactaldehyde + NADP+; specific for lactaldehyde
Cofactors: NAD+; NADH
Inhibitors (-): iodoacetate; N-ethylmaleimide; p-chloromercuribenzoate
KM: 0.013 mM for DL-lactaldehyde; 0.034 mM for NAD+
Source tissue: brain; heart; kidney; liver; lung; skeletal muscle (highest activity); spleen
pH optimum: 11 (in the oxidation of D-lactaldehyde, increase of reaction rate up to pH 11)

Ray, M.; Ray, S. Purification and partial characterization of a methylglyoxal reductase from goat liver (1984), Biochim. Biophys. Acta, 802, 119-127.
Organisms: Capra hircus
Natural substrates and products: methylglyoxal + NADH => (R)-lactaldehyde + NAD+
Substrates and products: acetaldehyde + NADH + H+ -> ethanol + NAD+; glyceraldehyde + NADH -> glycerol + NAD+; NADH better substrate than NADPH; phenylglyoxal + NADH -> hydroxyphenylacetaldehyde + NAD+
Cofactors: NADH (NADH better substrate than NADPH); NADPH (NADH better substrate than NADPH)
Inhibitors (-): 5,5'-dithiobis(2-nitrobenzoate); p-chloromercuribenzoate
KM: 0.2 mM for NADH; 0.3 mM for Phenylglyoxal; 0.4 mM for methylglyoxal
Specific activity: 69.2 µmol/min/mg
Localisation: cytosol
Source tissue: liver
Subunits: dimer (2 * 46000, SDS-PAGE)
Molecular weight: 46000 Da (2 * 46000, SDS-PAGE); 89000 Da (gel filtration)
pH optimum: 6.5 (reduction of methylglyoxal)
Storage: 4°C, 15 days

Murata, K.; Fukuda, Y.; Simosaka, M.; Watanabe, K.; Saikusa, T.; Kimura, A. Metabolism of 2-oxoaldehyde in yeasts. Purification and characterization of NADPH-dependent methylglyoxal-reducing enzyme from Saccharomyces cerevisiae (1985), Eur. J. Biochem., 151, 631-636.
Organisms: Saccharomyces cerevisiae
Reaction and mechanism: (R)-lactaldehyde + NAD+ = 2-oxopropanal + NADH + H+ (similar enzyme with NADPH-requirement for methylglyoxal reduction, that is inactive with NAD+, NADH and NADP+)
Cofactors: NADPH (NADPH required)
Subunits: monomer (1 * 43000, SDS-PAGE)
Molecular weight: 43000 Da (1 * 43000, SDS-PAGE)
pH optimum: 7 (similar enzyme with NADPH-requirement for methylglyoxal reduction, that is inactive with NAD+, NADH and NADP+)
pH range: 6-8 (pH 6.0 and pH 8.0: about 50% of activity maximum)
pH stability: 4.5 (1 min, 40°C, 50% loss of activity); 6 (1 min, 40°C, stable); 8 (1 min, 40°C, stable); 11 (1 min, 40°C, 50% loss of activity 4)
Thermal stability: 25 °C (stable below); 39 °C (3 min, 50% loss of activity); 44 °C (80 s, 50% loss of activity); 50 °C (40 s, 50% loss of activity); 60 °C (35 s, 50% loss of activity)

Kato, H.; Miyauchi, Y.; Nishimura, T.; Liang, Z.Q. Purification and partial characterization of NADH-dependent methylglyoxal-reducing enzyme from porcine liver (1988), Agric. Biol. Chem., 52, 2641-2642.
Organisms: Sus scrofa
Natural substrates and products: methylglyoxal + NADH -> (R)-lactaldehyde + NAD+
Substrates and products: acetaldehyde + NADH + H+ -> ethanol + NAD+; DL-glyceraldehyde + NAD+ -> ?; glutaraldehyde + NADH -> ?; glyoxal + NADH -> glycolaldehyde + NAD+; phenylglyoxal + NADH -> hydroxyphenylacetaldehyde + NAD+
Cofactors: NADH
Inhibitors (-): p-chloromercuribenzoate
Subunits: dimer (2 * 35000, SDS-PAGE)
Molecular weight: 35000 Da (2 * 35000, SDS-PAGE); 69000 Da (gel filtration)
pH optimum: 6.5

Saikusa, T.; Rhee, H.; Watanabe, K.; Murata, K.; Kimura, A. Metabolism of 2-oxoaldehydes in bacteria: purification and characterization of methylglyoxal reductase from Escherichia coli (1987), Agric. Biol. Chem., 51, 1893-1899.
Organisms: Escherichia coli
Natural substrates and products: methylglyoxal + NADH -> (R)-lactaldehyde + NAD+; methylglyoxal + NADPH -> lactaldehyde + NADP+
Substrates and products: enzyme utilizes both: NADH and NADPH
Cofactors: NADH (utilizes both NADPH and NADH); NADPH (utilizes both NADH and NADPH)
Activators (+): 2-mercaptoethanol (slight activation); dithiothreitol (slight activation); glutathione (slight activation)
Inhibitors (-): Co2+; Cu2+; Hg2+; iodoacetate; N-ethylmaleimide; Ni2+; p-chloromercuribenzoate; Zn2+
Specific activity: 2.26 µmol/min/mg
Subunits: monomer (1 * 43000, SDS-PAGE)
Molecular weight: 43000 Da (gel filtration, SDS-PAGE)
pH optimum: 6.5
pH range: 4.5-9.5 (pH 4.5 and pH 9.5: about 50% of activity maximum)
Temperature optimum: 40 °C
Temperature range: 25-75 °C (25°C and 75°C: about 50% of activity maximum)

Chen, C.N.; Porubleva, L.; Shearer, G.; Svrakic, M.; Holden, L.G.; Dover, J.L.; Johnston, M.; Chitnis, P.R.; Kohl, D.H. Associating protein activities with their genes: rapid identification of a gene encoding a methylglyoxal reductase in the yeast Saccharomyces cerevisiae (2003), Yeast, 20, 545-554.
Organisms: Saccharomyces cerevisiae
Substrates and products: methylglyoxal + NADPH + H+ -> (R)-lactataldehyde + NADP+
Cofactors: NADPH
Specific activity: 8.35 µmol/min/mg
Cloning: GRE2
Purification: partial